Reaction class: C1y-C8y:*-*:C1b+C1z+C8y-C1b+C8y+C8y; C1y-C8y:*-*:C1b+C1z+C8y-C1b+C8y+C8y; C1z-C8y:C1a-*:C1b+C1y+C8y-C1b+C8y+C8y; C1z-C8y:C1a-*:C1b+C1y+C8y-C1b+C8y+C8y
KEGG reaction class RC01036 (atom-type changes at the reaction centre, the different atoms and the matched atoms)

Substrate-product pairs:
- Uroporphyrin III / Sirohydrochlorin

Reactions:
- 2 S-Adenosyl-L-methionine + Uroporphyrin III <=> 2 S-Adenosyl-L-homocysteine + Sirohydrochlorin (R03950)
